MNXR143852: hydroxycinnamte-4-beta-glucosyltransferase

Reaction: UDP + H(+) + 4-O-beta-D-glucosyl-esculetin = UDP-alpha-D-glucose + esculetin
Mass and charge balanced.
Compounds:
- UDP (MNXM1102128; chebi:58223), C9H11N2O12P2, charge -3, SMILES O=C1C=CN([C@@H]2O[C@H](COP(=O)([O-])OP(=O)([O-])[O-])[C@@H](O)[C@H]2O)C(=O)N1
- H(+) (MNXM1; mnx:PROTON), H, charge 1, SMILES [H+]
- 4-O-beta-D-glucosyl-esculetin (MNXM97667; metacycM:CPD-14454), C15H16O9, charge 0, SMILES O=C1C=C(O[C@@H]2O[C@H](CO)[C@@H](O)[C@H](O)[C@H]2O)C2=CC=C(O)C=C2O1
- UDP-alpha-D-glucose (MNXM1364019; chebi:58885), C15H22N2O17P2, charge -2, SMILES O=C1C=CN([C@@H]2O[C@H](COP(=O)([O-])OP(=O)([O-])O[C@H]3O[C@H](CO)[C@@H](O)[C@H](O)[C@H]3O)[C@@H](O)[C@H]2O)C(=O)N1
- esculetin (MNXM8593; chebi:490095), C9H6O4, charge 0, SMILES O=C1C=CC2=CC(O)=C(O)C=C2O1
EC numbers: 2.4.1.126 (hydroxycinnamate 4-beta-glucosyltransferase)

The same reaction in each source database:
- MetaCyc RXN-13471 (hydroxycinnamte-4-beta-glucosyltransferase): UDP-alpha-D-glucose + esculetin => 4-O-beta-D-glucosyl-esculetin + UDP + H+
- ModelSEED rxn46355 (hydroxycinnamte-4-beta-glucosyltransferase): UDP-glucose + Esculetin = UDP + 4-O-beta-D-glucosyl-esculetin
